Dimethisoquin hydrochloride (USAN)
KEGG drug D06661
Also called: Quinisocaine hydrochloride

## Properties
Formula: C17H24N2O. HCl
Exact mass: 308.1655
Mol weight: 308.84

## Efficacy
Anesthetic (topical), Antipruritic

## Classification
Anatomical Therapeutic Chemical (ATC) classification > D DERMATOLOGICALS > D04 ANTIPRURITICS, INCL. ANTIHISTAMINES, ANESTHETICS, ETC. > D04A ANTIPRURITICS, INCL. ANTIHISTAMINES, ANESTHETICS, ETC. > D04AB Anesthetics for topical use > D04AB05 Quinisocaine

## Comment
Dimethisoquin is called Quinisocaine in INN.
ATC code: D04AB05
Chemical structure group: DG00393

## Cross-references
CAS: 2773-92-4
PubChem: 47208312
LigandBox: D06661
NIKKAJI: J310.942I
